Regulated entity: ZHX1
Type: protein
Organism: Homo sapiens
Identifier: Q9UKY1
Protein name: Zinc fingers and homeoboxes protein 1

Curated causal relations that act on it:
- UBE2I (SUMO-conjugating enzyme UBC9) stabilizes ZHX1 by sumoylation at Lys626 (KKKSKALkEEKMEID), Lys159 (TFDGSFVkEENAEQA), Lys454 (VPTSQSVkHETALVN).
  Evidence (PMID 23686912; Homo sapiens, HEK-293 cell): Here, we report that the SUMO-E2 conjugating enzyme Ubc9 was identified to interact with ZHX1 by an interaction screen using a yeast two-hybrid system. This interaction was confirmed by co-immunoprecipitation and co-localization assays. Further study showed that ZHX1 is SUMOylated by Ubc9 with SUMO1 at the sites K159, K454, and K626. Furthermore, we demonstrated that the SUMOylation of ZHX1 regulated the stability, ubiquitination and transcriptional activity of ZHX1. The sumoylation of zinc‐fingers and homeoboxes 1 (ZHX1) by ubc9 regulates its stability and transcriptional repression activity. However, in the current work, we demonstrated that ZHX1 was only SUMOylated by SUMO1.